Events in order:
1. Molecular initiating event: Inhibition of cystathionine beta-synthase [molecular level]
2. Key event: Increased Homocysteine level [cellular level]
3. Key event: Increased, Plasma HCY level [tissue level]
4. Key event: Induced, dysfunction of microcirculation [organ level]
5. Adverse outcome: Impaired,anterior-posterior axis development [individual level]

Causal links:
- Inhibition of cystathionine beta-synthase -> Increased Homocysteine level (adjacent, evidence high, quantitative understanding low)
- Increased Homocysteine level -> Increased, Plasma HCY level (adjacent, evidence high, quantitative understanding moderate)
- Increased, Plasma HCY level -> Induced, dysfunction of microcirculation (adjacent, evidence moderate, quantitative understanding low)
- Induced, dysfunction of microcirculation -> Impaired,anterior-posterior axis development (adjacent, evidence moderate, quantitative understanding low)

Prototypical stressors: Aminooxyacetic acid (CAS 645-88-5); S-(4-Carboxybutyl)-D,L-homocysteine; 5-(3-Amino-3-carboxypropyl)sulfanyl-pentanoic acid

Life stages: Birth to < 1 month (high)
Sex: Mixed (moderate)

Name: Inhibition of Cystathionine Beta synthase leading to impaired the early development of anterior-posterior axis
Adverse outcome pathway 301, AOP-Wiki. Short name: Homocysteine, anterior-posterior axis

Abstract:
This AOP describes an adverse outcome that results from the inhibition of homocysteine (Hcy) catabolism. Hcy is a non-proteinogenic intermediary amino acid formed by the conversion of methionine to cysteine. Hcy is metabolized via two major pathways that remethylated via two remethylation pathway methionine synthase (MS) and betaine homocysteine methyltransferase (BHMT) and transsulfuration pathway enzyme, cystathionine beta-synthase (CBS). Impairment of re-methylation inhibition and/or transsulfuration lead to increment systemic concentration as known as hyperhomocysteinemia. CBS is responsible for 50% of Hcy clearance (Noga et al. 2003), together CBS is responsible for the generation of hydrogen sulfide (H2S) from cysteine (Carter and Morton, 2016). Hyperhomocysteinemia leads to increment in Hcy to the neuronal system. CBS gene was expressed in liver and kidney, skeletal, cardiac and nervous systems (Robert et al. 2003; Namekata et al. 2004). Genetic deficiency of CBS in fish is critical for axis development (Prabhudesai et al. 2018), but there is not enough evidence in early neuronal development impairment in fish by chemical inhibition. Aminooxyacetic acid is a widely used CBS inhibitor that can reduce Hcy clearance and H2S formation in the brain, has not only inhibition of CBS but also cystathione gamma-lyase. So far no selective pharmacological SBS inhibitor is currently available (Asimakopoulou et al. 2013).

Background:
Several observations indicate the involvement of hyperhomocysteinemia in neurodegeneration. Hcy levels may play a role in neuronal death via stimulation of glutamate receptors. Homocysteine is an agonist for metabotropic glutamate receptors as well as for NMDA (N-methyl-D-aspartate, as a partial antagonist) and AMPA (amino-3-hydroxy-5-methyl-4-isoxazolepropionate)/Kainate ionotropic glutamate receptors (Lazarewicz et al. 2003; Poddar and Paul 2009). Hcy further mediated subsequent Ca2+ efflux to biphasic activation of p38 mitogen-activated protein kinase (MAPK) (poddar and Paul 2013). Second possible mechanism of Hcy toxicity is free radical species production, and downregulation of antioxidant enzymes such as superoxide dismutase and peroxidase (Moat et al. 2000; Liu et al. 2013) Hcy has also been reported to modulate the expression of pro-inflammatory molecules, C-reactive protein in vascular smooth muscle cells (Pang et al. 2014). Moreover, Hcy is able to inhibit neurogenesis in the hippocampus and subventricular zone of the murine adult brain (Wang et al. 2012; Rabaneda et al. 2008). Hyperhomocysteinemia accelerates the dopaminergic cell death, probably due to the fact that hyperhomocysteinemia could cause a severe reduction in dopamine turnover in the striatum (De Lau et al. 2005). Acknowledgements: This research was supported by the National Research Council of Science & Technology(NST) grant by the Korea government (MSIP) (No. CAP-17-01-KIST Europe)

Overall assessment:
This AOP is under development supported by the National Research Council of Science & Technology (NST) grant by the Korea government (MSIP) (No. CAP-17-01-KIST Europe).
To do | Expected duration
Building the AOP frame | Development of KEs | 3 month
Production of experimental data | 18 month
Overall assessment of the AOP | Biological domain of applicability | 3 month
Essentiality of all KEs | 3 month
Evidence supporting all KERs | 5 month
Quantitative WoE considerations | 5 month
Quantitative understanding for each KER | 6 month

Domain of applicability:
FIsh

Potential applications:
This AOP is designed to detect changes of Hcy concentration in early developmental condition including fish larvae by chemical inhibition of CBS. Accumulation of neuronal damage in fish is the should be measured together in in vivo experiment for clarifing the adverse outcome. In addition, screening of selective potential chemical inhibitor of CBS will be performed in in vitro cell-based assay in different species.

References:
Abbott MH, Folstein SE, Abbey H, Pyeritz RE. (1987) Psychiatric manifestations of homocystinuria due to cystathionine beta-synthase deficiency: prevalence, natural history, and relationship to neurologic impairment and vitamin B6-responsiveness. Am J Med Genet. 1987 Apr; 26(4):959-69.
SJ Lee, SH Park, JF Chung, WR Choi, and HK Huh(2017) Homocysteine-induced peripheral microcirculation dysfunction in zebrafish and its attenuation by L-arginine. Oncotarget. 2017 Aug 29; 8(35): 58264–58271.
Noga AA, Stead LM, Zhao Y, Brosnan ME, Brosnan JT, Vance DE (2003) Plasma homocysteine is regulated by phospholipid methylation. J. Biol. Chem. 278, 5952–5955.
Carter RN, Morton NM. (2016) Cysteine and hydrogen sulphide in the regulation of metabolism: insights from genetics and pharmacology J Pathol. 238(2):321-32.
Lazarewicz JW1, Ziembowicz A, Matyja E, Stafiej A, Zieminska E (2003) Homocysteine-evoked 45Ca release in the rabbit hippocampus is mediated by both NMDA and group I metabotropic glutamate receptors: in vivo microdialysis study. Neurochem Res. 28(2):259-69.
Poddar R, Paul S. (2009) Homocysteine-NMDA receptor-mediated activation of extracellular signal-regulated kinase leads to neuronal cell death. J Neurochem. 110(3):1095-106
Pang X, Liu J, Zhao J, Mao J, Zhang X, Feng L (2014) Homocysteine induces the expression of C-reactive protein via NMDAr-ROS-MAPK-NF-KB signal pathway in rat vascular smooth muscle cells. Atherosclerosis. 236:73–81
De Lau LM, Koudstaal PJ, van Meurs JB, Uitterlinden AG, Hofman A, Breteler MM (2005) Methylenterahydrofolate reductase C677T genotype and PD. Annu. Neurol. 57:927–930.
Liu HH, Shih TS, Huang HR, Huang SC, Lee LH, Huang YC. (2013) Plasma homocysteine is associated with increased oxidative stress and antioxidant enzyme activity in welders. ScientificWorldJournal. 370487.
Moat SJ, Bonham JR, Cragg RA, Powers HJ.(2000) Elevated plasma homocysteine elicits an increase in antioxidant enzyme activity. Free Radic Res. 2000 Feb;32(2):171-9.
Wang J, Bai X, Chen Y, Zhao Y, Liu X. (2012) Homocysteine induces apoptosis of rat hippocampal neurons by inhibiting 14-3-3ε expression and activating calcineurin. PLoS One. 7(11):e48247.
Rabaneda LG1, Carrasco M, López-Toledano MA, Murillo-Carretero M, Ruiz FA, Estrada C, Castro C. (2008) Homocysteine inhibits proliferation of neuronal precursors in the mouse adult brain by impairing the basic fibroblast growth factor signaling cascade and reducing extracellular regulated kinase 1/2-dependent cyclin E expression. FASEB J. 22(11):3823-35.
Prabhudesai et al. (2018) Cystathionine β-Synthase Is Necessary for Axis Development in Vivo. Front Cell Dev Biol. 2018 Feb 16;6:14
Asimakopoulou A, Panopoulos P, Chasapis CT, Coletta C, Zhou Z, Cirino G, Giannis A, Szabo C, Spyroulias GA, Papapetropoulos A. (2013) Selectivity of commonly used pharmacological inhibitors for cystathionine β synthase (CBS) and cystathionine γ lyase (CSE). Br J Pharmacol. 169(4):922-32.
J Histochem Cytochem. 2003 Mar;51(3):363-71. Expression of the cystathionine beta synthase (CBS) gene during mouse development and immunolocalization in adult brain. Robert K1, Vialard F, Thiery E, Toyama K, Sinet PM, Janel N, London J.
J Biol Chem. 2004 Dec 17;279(51):52961-9. Epub 2004 Oct 4. Abnormal lipid metabolism in cystathionine beta-synthase-deficient mice, an animal model for hyperhomocysteinemia. Namekata K1, Enokido Y, Ishii I, Nagai Y, Harada T, Kimura H.